Organism: Homo sapiens
Type: enzyme
EC: 3.1.3.48
Location: Cytoplasm; Membrane; Single-pass type I membrane protein (Potential)
General function: Involved in phosphatase activity
Specific function: May contribute to contact inhibition of cell growth and motility by mediating the dephosphorylation of focal adhesion-associated substrates and thus negatively regulating integrin-promoted signaling processes. Induces apoptotic cell death by at least two distinct mechanisms: inhibition of cell survival signaling mediated by PI 3-kinase, Akt, and ILK and activation of a caspase-dependent proapoptotic pathway. Inhibits the basal activity of LCK and its activation in response to TCR stimulation and TCR-induced activation of MAP kinase and surface expression of CD69. Inhibits TCR-induced tyrosine phosphorylation of LAT and ZAP70. Inhibits both basal activity of DOK1 and its CD2-induced tyrosine phosphorylation. Induces dephosphorylation of p130cas, focal adhesion kinase and c-Src. Reduces migratory activity of Jurkat cells.
Domains: fn3 (PF00041), Y_phosphatase (PF00102)

## Reactions
Protein tyrosine phosphate + Water = protein tyrosine + Phosphate (experimental data)

## Associated metabolites
Phosphate; Water

## Gene Ontology
Biological process: apoptotic process
Cellular component: integral to plasma membrane; nucleus; mitochondrion
Function: catalytic activity; hydrolase activity; hydrolase activity, acting on ester bonds; phosphoric ester hydrolase activity; phosphatase activity; phosphoprotein phosphatase activity; protein tyrosine phosphatase activity
Molecular function: transmembrane receptor protein tyrosine phosphatase activity
Process: protein amino acid dephosphorylation; dephosphorylation; phosphate metabolic process; phosphorus metabolic process; cellular metabolic process; metabolic process

## References
PMID 15489334, PMID 15057824, PMID 12837766, PMID 8294459, PMID 11435690, PMID 11278335, PMID 12101188, PMID 12879010, PMID 15850787

Protein: Receptor-type tyrosine-protein phosphatase H (gene PTPRH, UniProt Q9HD43, HMDBP10092, locus 19q13.4); also called R-PTP-H, SAP-1, Stomach cancer-associated protein tyrosine phosphatase 1, Transmembrane-type protein-tyrosine phosphatase type H